EC 1.1.1.149: 20alpha-hydroxysteroid dehydrogenase (BRENDA) (part 4 of 4)
Reaction: 17alpha,20alpha-dihydroxypregn-4-en-3-one + NAD(P)+ = 17alpha-hydroxyprogesterone + NAD(P)H + H+

Matsunaga, T.; Yamaguchi, A.; Morikawa, Y.; Kezuka, C.; Takazawa, H.; Endo, S.; El-Kabbani, O.; Tajima, K.; Ikari, A.; Hara, A. Induction of aldo-keto reductases (AKR1C1 and AKR1C3) abolishes the efficacy of daunorubicin chemotherapy for leukemic U937 cells (2014), Anticancer Drugs, 25, 868-877.
Organisms: Homo sapiens
Protein: AKR1C1 (Q04828)
Natural substrates and products: daunorubicin + NADPH + H+ <=> daunorubicinol + NADP+ (inactivation of the anticancer drug)
Substrates and products: daunorubicin + NADPH + H+ <=> daunorubicinol + NADP+ (the enzyme reduces daunorubicin to its corresponding alcohol daunorubicinol using NADPH as the coenzyme)
Cofactors: NADP+; NADPH
Function: evolution (the enzyme is a member of the aldo-keto reductase (AKR) superfamily that metabolizes endogenous substrates, such as carbohydrates, prostaglandins and steroids, and xenobiotics in a NAD(P)(H)-dependent manner); physiological function (crucial role of AKR1C1 in the acquisition of daunorubicin resistance of leukemic cells by metabolizing both daunorubicin and cytotoxic aldehydes derived from ROS-linked lipid peroxidation. Daunorubicin, at its sublethal doses, induces the expression of AKR1C1 and AKR1C3, EC 1.1.1.239, both of which reduce the daunorubicin sensitivity of the cells, AKR1C3 is more inducible than AKR1C1 by the daunorubicin treatment)
Expression: up-regulated (the enzyme expression is upregulated by daunorubicin treament)
Source tissue: colon carcinoma cell; the expression of AKR1C1 is elevated in lung, uterine cervix, and colon cancers; U-937 cell; uterine cervix carcinoma cell
pH optimum: 7.4 (assay at)
Temperature optimum: 25 °C (assay at)
Cloning: gene AKR1C1, real-time PCR expression anaysis
Names used: AKR1C1

Endo, S.; Arai, Y.; Hara, A.; Kitade, Y.; Bunai, Y.; El-Kabbani, O.; Matsunaga, T. Substrate specificity and inhibitor sensitivity of rabbit 20alpha-hydroxysteroid dehydrogenase (2013), Biol. Pharm. Bull., 36, 1514-1518.
Organisms: Oryctolagus cuniculus
Substrates and products: (S)-1-indanol + NADP+ -> ?; (S)-1-tetralol + NADP+ -> ?; 17beta-estradiol + NADP+ -> ?; 2-tert-butyl-1,4-benzoquinone + NADPH + H+ -> ?; 20alpha-hydroxyprogesterone + NADP+ -> ?; 3-deoxyglucosone + NADPH + H+ -> ?; 4-androstene-3,17-dione + NADPH + H+ -> ?; 4-chromanol + NADP+ -> ?; 4-hydroxy-2-nonenal + NADPH + H+ -> ?; 4-nitroacetophenone + NADPH + H+ -> ?; 4-oxo-2-hexenal + NADPH + H+ -> ?; 4-oxo-2-nonenal + NADPH + H+ -> ?; 4-pregnen-3alpha-ol-20-one + NADPH + H+ -> ?; 5-androstene-3beta,17beta-diol + NADP+ -> ?; 5alpha-androstan-3alpha,17beta-diol + NADP+ -> ?; 5alpha-androstan-3alpha-ol-17-one + NADPH + H+ -> ?; 5alpha-androstan-3beta,17beta-diol + NADP+ -> ?; 5alpha-androstan-3beta-ol-17-one + NADPH + H+ -> ?; 5alpha-dihydrotestosterone + NADP+ -> ?; 5alpha-dihydrotestosterone + NADPH + H+ -> ?; 5alpha-pregnan-20alpha-ol-3-one + NADP+ <=> 5beta-pregnan-3,20-dione + NADPH + H+; 5alpha-pregnan-20alpha-ol-3-one + NADP+ -> ?; 5alpha-pregnan-3,20-dione + NADPH + H+ -> ?; 5alpha-pregnan-3alpha,20alpha-diol + NADP+ -> ?; 5alpha-pregnan-3alpha,21-diol-20-one + NADPH + H+ -> ?; 5alpha-pregnan-3alpha-ol-20-one + NADPH + H+ -> ?; 5beta-androstan-17beta-ol-3-one + NADP+ -> ?; 5beta-androstan-3alpha,17beta-diol + NADP+ -> ?; 5beta-androstan-3alpha-ol-17-one + NADPH + H+ -> ?; 5beta-androstan-3beta,17beta-diol + NADP+ -> ?; 5beta-androstan-3beta-ol-17-one + NADPH + H+ -> ?; 5beta-pregnan-20alpha-ol-3-one + NADP+ -> ?; 5beta-pregnan-3,20-dione + NADPH + H+ <=> 5alpha-pregnan-20alpha-ol-3-one + NADP+; 5beta-pregnan-3alpha,20alpha-diol + NADP+ -> ?; 5beta-pregnan-3alpha,21-diol-20-one + NADPH + H+ -> ?; 5beta-pregnan-3alpha-ol-20-one + NADPH + H+ -> ?; 6-tert-butyl-2,3-epoxy-5-cyclohexen-1,4-dione + NADPH + H+ -> ?; 7alpha-hydroxy-dehydroepiandrosterone + NADPH + H+ -> ?; acetoin + NADPH + H+ -> ?; acrolein + NADPH + H+ -> ?; all-trans-retinal + NADPH + H+ -> ?; alpha-tetralone + NADPH + H+ -> ?; befunolol + NADPH + H+ -> ?; beta-ionol + NADP+ -> ?; dehydroepiandrosterone + NADPH + H+ -> ?; dehydroepiandrosterone 3-sulfate + NADPH + H+ -> ?; diacetyl + NADPH + H+ -> ?; estrone + NADPH + H+ -> ?; estrone 3-sulfate + NADPH + H+ -> ?; geraniol + NADP+ -> ?; hexanal + NADPH + H+ -> ?; isatin + NADP+ -> ?; isocaproaldehyde + NADPH + H+ -> ?; ketotifen + NADPH + H+ -> ?; menadione + NADPH + H+ -> ?; methylglyoxal + NADPH + H+ -> ?; no activity with 5beta-androstan-17beta-ol-3-one, 5beta-pregnan-20alpha-ol-3-one, testosterone and 20alpha-hydroxy progesterone; nonanal + NADPH + H+ -> ?; progesterone + NADPH + H+ -> 20alpha-hydroxyprogesterone + NADP+; pyridine 3-aldehyde + NADPH + H+ -> ?; testosterone + NADP+ -> ?; trans-2-hexenal + NADPH + H+ -> ?; trans-2-nonenal + NADPH + H+ -> ?; trans-benzene dihydrodiol + NADP+ -> ?
Cofactors: NADH; NADPH
Inhibitors (-): 3',3'',5',5''-tetrabromophenolphthalein; benzbromarone; Flufenamic acid; galangin; Hexestrol; kaempferol (potent and competitive inhibitor); Mefenamic acid; myricetin; naringenin; Phenolphthalein; quercetin (potent and competitive inhibitor); Sulfobromophthalein
IC50: 0.000022 mM for Phenolphthalein (at pH 7.4 and 37°C); 0.000059 mM for quercetin (at pH 7.4 and 37°C); 0.00011 mM for kaempferol (at pH 7.4 and 37°C); 0.00012 mM for benzbromarone (at pH 7.4 and 37°C); 0.00037 mM for naringenin (at pH 7.4 and 37°C); 0.00041 mM for galangin (at pH 7.4 and 37°C); 0.00064 mM for myricetin (at pH 7.4 and 37°C); 0.003 mM for 3',3'',5',5''-tetrabromophenolphthalein (at pH 7.4 and 37°C); 0.0064 mM for Hexestrol (at pH 7.4 and 37°C); 0.01 mM for Mefenamic acid (at pH 7.4 and 37°C); 0.011 mM for Sulfobromophthalein (at pH 7.4 and 37°C); 0.026 mM for Flufenamic acid (at pH 7.4 and 37°C)
KM: 0.0005 mM for 5alpha-pregnan-3,20-dione (at pH 7.4 and 37°C); 0.0006 mM for progesterone (at pH 7.4 and 37°C); 0.0006 mM for isatin (at pH 7.4 and 37°C); 0.0008 mM for 5alpha-pregnan-3alpha,20alpha-diol (at pH 7.4 and 37°C); 0.0009 mM for Nonanal (at pH 7.4 and 37°C); 0.001 mM for 4-androstene-3,17-dione (at pH 7.4 and 37°C); 0.001 mM for 5beta-pregnan-3,20-dione (at pH 7.4 and 37°C); 0.001 mM for 5beta-Pregnan-3alpha-ol-20-one (at pH 7.4 and 37°C); 0.001 mM for 4-pregnen-3alpha-ol-20-one (at pH 7.4 and 37°C); 0.001 mM for 2-tert-butyl-1,4-benzoquinone (at pH 7.4 and 37°C); 0.0011 mM for estrone (at pH 7.4 and 37°C); 0.0012 mM for 4-Nitroacetophenone (at pH 7.4 and 37°C); 0.0013 mM for 17beta-estradiol (at pH 7.4 and 37°C); 0.0013 mM for 5alpha-pregnan-3alpha-ol-20-one (at pH 7.4 and 37°C); 0.0014 mM for 5beta-Androstan-3alpha,17beta-diol (at pH 7.4 and 37°C); 0.0017 mM for 5beta-Androstan-3alpha-ol-17-one (at pH 7.4 and 37°C); 0.0018 mM for 4-oxo-2-nonenal (at pH 7.4 and 37°C); 0.002 mM for 6-tert-butyl-2,3-epoxy-5-cyclohexen-1,4-dione (at pH 7.4 and 37°C); 0.0022 mM for 20alpha-hydroxyprogesterone (at pH 7.4 and 37°C); 0.0022 mM for 5alpha-androstan-3beta,17beta-diol (at pH 7.4 and 37°C); 0.0025 mM for 5beta-Androstan-3beta,17beta-diol (at pH 7.4 and 37°C); 0.0026 mM for 5beta-Pregnan-3alpha,21-diol-20-one (at pH 7.4 and 37°C); 0.0028 mM for 5beta-androstan-3beta-ol-17-one (at pH 7.4 and 37°C); 0.0029 mM for 7alpha-hydroxy-dehydroepiandrosterone (at pH 7.4 and 37°C); 0.0031 mM for 5-androstene-3beta,17beta-diol (at pH 7.4 and 37°C); 0.0034 mM for 5alpha-dihydrotestosterone (at pH 7.4 and 37°C); 0.0041 mM for 5alpha-Androstan-3alpha-ol-17-one (at pH 7.4 and 37°C); 0.0042 mM for dehydroepiandrosterone 3-sulfate (at pH 7.4 and 37°C); 0.0042 mM for 5alpha-androstan-3alpha,17beta-diol (at pH 7.4 and 37°C); 0.0053 mM for 4-hydroxy-2-nonenal (at pH 7.4 and 37°C); 0.0055 mM for trans-2-nonenal (at pH 7.4 and 37°C); 0.0057 mM for 5beta-pregnan-20alpha-ol-3-one (at pH 7.4 and 37°C); 0.0059 mM for 5alpha-pregnan-20alpha-ol-3-one (at pH 7.4 and 37°C); 0.0059 mM for 4-oxo-2-hexenal (at pH 7.4 and 37°C); 0.006 mM for dehydroepiandrosterone (at pH 7.4 and 37°C); 0.006 mM for 5alpha-Androstan-3beta-ol-17-one (at pH 7.4 and 37°C); 0.0062 mM for 5beta-androstan-17beta-ol-3-one (at pH 7.4 and 37°C); 0.0062 mM for 5alpha-Pregnan-3alpha,21-diol-20-one (at pH 7.4 and 37°C); 0.0067 mM for Estrone 3-sulfate (at pH 7.4 and 37°C); 0.0074 mM for trans-2-hexenal (at pH 7.4 and 37°C); 0.0076 mM for hexanal (at pH 7.4 and 37°C); 0.0078 mM for 5beta-pregnan-3alpha,20alpha-diol (at pH 7.4 and 37°C); 0.0089 mM for all-trans-retinal (at pH 7.4 and 37°C); 0.011 mM for 5alpha-pregnan-20alpha-ol-3-one (at pH 7.4 and 37°C); 0.013 mM for testosterone (at pH 7.4 and 37°C); 0.014 mM for acrolein (at pH 7.4 and 37°C); 0.018 mM for menadione (at pH 7.4 and 37°C); 0.018 mM for 5alpha-dihydrotestosterone (at pH 7.4 and 37°C); 0.018 mM for beta-ionol (at pH 7.4 and 37°C); 0.019 mM for diacetyl (at pH 7.4 and 37°C); 0.034 mM for befunolol (at pH 7.4 and 37°C); 0.053 mM for alpha-tetralone (at pH 7.4 and 37°C); 0.061 mM for pyridine 3-aldehyde (at pH 7.4 and 37°C); 0.068 mM for isocaproaldehyde (at pH 7.4 and 37°C); 0.088 mM for methylglyoxal (at pH 7.4 and 37°C); 0.111 mM for ketotifen (at pH 7.4 and 37°C); 0.112 mM for (S)-1-tetralol (at pH 7.4 and 37°C); 0.131 mM for (S)-1-indanol (at pH 7.4 and 37°C); 0.152 mM for 4-chromanol (at pH 7.4 and 37°C); 0.162 mM for acetoin (at pH 7.4 and 37°C); 0.18 mM for geraniol (at pH 7.4 and 37°C); 0.26 mM for trans-benzene dihydrodiol (at pH 7.4 and 37°C); 1.4 mM for 3-deoxyglucosone (at pH 7.4 and 37°C)
kcat: 0.0085 s-1 for all-trans-retinal (at pH 7.4 and 37°C); 0.009 s-1 for 4-hydroxy-2-nonenal (at pH 7.4 and 37°C); 0.011 s-1 for 17beta-estradiol (at pH 7.4 and 37°C); 0.0115 s-1 for 4-oxo-2-hexenal (at pH 7.4 and 37°C); 0.017 s-1 for estrone (at pH 7.4 and 37°C); 0.017 s-1 for 5beta-Pregnan-3alpha,21-diol-20-one (at pH 7.4 and 37°C); 0.018 s-1 for 5alpha-pregnan-3,20-dione (at pH 7.4 and 37°C); 0.018 s-1 for 5alpha-Pregnan-3alpha,21-diol-20-one (at pH 7.4 and 37°C); 0.02 s-1 for trans-2-nonenal (at pH 7.4 and 37°C); 0.02 s-1 for ketotifen (at pH 7.4 and 37°C); 0.023 s-1 for isocaproaldehyde (at pH 7.4 and 37°C); 0.025 s-1 for 5alpha-dihydrotestosterone (at pH 7.4 and 37°C); 0.025 s-1 for trans-2-hexenal (at pH 7.4 and 37°C); 0.025 s-1 for 5alpha-pregnan-3alpha,20alpha-diol (at pH 7.4 and 37°C); 0.027 s-1 for progesterone (at pH 7.4 and 37°C); 0.028 s-1 for 5beta-pregnan-3,20-dione (at pH 7.4 and 37°C); 0.03 s-1 for 5beta-Pregnan-3alpha-ol-20-one (at pH 7.4 and 37°C); 0.032 s-1 for Nonanal (at pH 7.4 and 37°C); 0.032 s-1 for 5alpha-androstan-3beta,17beta-diol (at pH 7.4 and 37°C); 0.032 s-1 for 5alpha-pregnan-3alpha-ol-20-one (at pH 7.4 and 37°C); 0.032 s-1 for 4-pregnen-3alpha-ol-20-one (at pH 7.4 and 37°C); 0.033 s-1 for geraniol (at pH 7.4 and 37°C); 0.033 s-1 for 5beta-Androstan-3beta,17beta-diol (at pH 7.4 and 37°C); 0.035 s-1 for acrolein (at pH 7.4 and 37°C); 0.043 s-1 for hexanal (at pH 7.4 and 37°C); 0.043 s-1 for 4-androstene-3,17-dione (at pH 7.4 and 37°C); 0.043 s-1 for 7alpha-hydroxy-dehydroepiandrosterone (at pH 7.4 and 37°C); 0.045 s-1 for 5beta-androstan-3beta-ol-17-one (at pH 7.4 and 37°C); 0.047 s-1 for 5alpha-dihydrotestosterone (at pH 7.4 and 37°C); 0.048 s-1 for 20alpha-hydroxyprogesterone (at pH 7.4 and 37°C); 0.053 s-1 for alpha-tetralone (at pH 7.4 and 37°C); 0.057 s-1 for testosterone (at pH 7.4 and 37°C); 0.067 s-1 for 5beta-Androstan-3alpha-ol-17-one (at pH 7.4 and 37°C); 0.068 s-1 for 4-chromanol (at pH 7.4 and 37°C); 0.077 s-1 for 5alpha-pregnan-20alpha-ol-3-one (at pH 7.4 and 37°C); 0.08 s-1 for dehydroepiandrosterone 3-sulfate (at pH 7.4 and 37°C); 0.083 s-1 for 5alpha-Androstan-3beta-ol-17-one (at pH 7.4 and 37°C); 0.085 s-1 for 5alpha-Androstan-3alpha-ol-17-one (at pH 7.4 and 37°C); 0.097 s-1 for acetoin (at pH 7.4 and 37°C); 0.098 s-1 for Estrone 3-sulfate (at pH 7.4 and 37°C); 0.1 s-1 for 5-androstene-3beta,17beta-diol (at pH 7.4 and 37°C); 0.108 s-1 for trans-benzene dihydrodiol (at pH 7.4 and 37°C); 0.112 s-1 for 4-Nitroacetophenone (at pH 7.4 and 37°C); 0.112 s-1 for 4-oxo-2-nonenal (at pH 7.4 and 37°C); 0.117 s-1 for befunolol (at pH 7.4 and 37°C); 0.12 s-1 for methylglyoxal (at pH 7.4 and 37°C); 0.125 s-1 for menadione (at pH 7.4 and 37°C); 0.132 s-1 for pyridine 3-aldehyde (at pH 7.4 and 37°C); 0.137 s-1 for isatin (at pH 7.4 and 37°C); 0.153 s-1 for 5beta-androstan-17beta-ol-3-one (at pH 7.4 and 37°C); 0.153 s-1 for 5beta-pregnan-20alpha-ol-3-one (at pH 7.4 and 37°C); 0.155 s-1 for dehydroepiandrosterone (at pH 7.4 and 37°C); 0.158 s-1 for diacetyl (at pH 7.4 and 37°C); 0.158 s-1 for 5alpha-pregnan-20alpha-ol-3-one (at pH 7.4 and 37°C); 0.167 s-1 for 6-tert-butyl-2,3-epoxy-5-cyclohexen-1,4-dione (at pH 7.4 and 37°C); 0.183 s-1 for 3-deoxyglucosone (at pH 7.4 and 37°C); 0.183 s-1 for 2-tert-butyl-1,4-benzoquinone (at pH 7.4 and 37°C); 0.2 s-1 for (S)-1-indanol (at pH 7.4 and 37°C); 0.217 s-1 for (S)-1-tetralol (at pH 7.4 and 37°C); 0.233 s-1 for beta-ionol (at pH 7.4 and 37°C); 0.25 s-1 for 5beta-Androstan-3alpha,17beta-diol (at pH 7.4 and 37°C); 0.27 s-1 for 5alpha-androstan-3alpha,17beta-diol (at pH 7.4 and 37°C); 0.283 s-1 for 5beta-pregnan-3alpha,20alpha-diol (at pH 7.4 and 37°C)
kcat/KM: 0.018 mM-1 s-1 for geraniol (at pH 7.4 and 37°C); 0.062 mM-1 s-1 for 4-oxo-2-nonenal (at pH 7.4 and 37°C); 0.13 mM-1 s-1 for 3-deoxyglucosone (at pH 7.4 and 37°C); 0.18 mM-1 s-1 for ketotifen (at pH 7.4 and 37°C); 0.35 mM-1 s-1 for isocaproaldehyde (at pH 7.4 and 37°C); 0.42 mM-1 s-1 for trans-benzene dihydrodiol (at pH 7.4 and 37°C); 0.45 mM-1 s-1 for 4-chromanol (at pH 7.4 and 37°C); 0.95 mM-1 s-1 for all-trans-retinal (at pH 7.4 and 37°C); 1 mM-1 s-1 for alpha-tetralone (at pH 7.4 and 37°C); 1.3 mM-1 s-1 for acetoin (at pH 7.4 and 37°C); 1.3 mM-1 s-1 for 5alpha-pregnan-20alpha-ol-3-one (at pH 7.4 and 37°C); 1.4 mM-1 s-1 for methylglyoxal (at pH 7.4 and 37°C); 1.5 mM-1 s-1 for (S)-1-indanol (at pH 7.4 and 37°C); 1.6 mM-1 s-1 for 4-hydroxy-2-nonenal (at pH 7.4 and 37°C); 1.8 mM-1 s-1 for 4-oxo-2-hexenal (at pH 7.4 and 37°C); 2 mM-1 s-1 for menadione (at pH 7.4 and 37°C); 2 mM-1 s-1 for (S)-1-tetralol (at pH 7.4 and 37°C); 2.2 mM-1 s-1 for pyridine 3-aldehyde (at pH 7.4 and 37°C); 2.5 mM-1 s-1 for acrolein (at pH 7.4 and 37°C); 2.7 mM-1 s-1 for 5alpha-dihydrotestosterone (at pH 7.4 and 37°C); 3 mM-1 s-1 for 5alpha-Pregnan-3alpha,21-diol-20-one (at pH 7.4 and 37°C); 3.3 mM-1 s-1 for trans-2-hexenal (at pH 7.4 and 37°C); 3.7 mM-1 s-1 for trans-2-nonenal (at pH 7.4 and 37°C); 4.3 mM-1 s-1 for testosterone (at pH 7.4 and 37°C); 5.7 mM-1 s-1 for hexanal (at pH 7.4 and 37°C); 6.3 mM-1 s-1 for 5beta-Pregnan-3alpha,21-diol-20-one (at pH 7.4 and 37°C); 7.3 mM-1 s-1 for 5alpha-dihydrotestosterone (at pH 7.4 and 37°C); 8.3 mM-1 s-1 for diacetyl (at pH 7.4 and 37°C); 8.7 mM-1 s-1 for 17beta-estradiol (at pH 7.4 and 37°C); 10.1 mM-1 s-1 for beta-ionol (at pH 7.4 and 37°C); 13.2 mM-1 s-1 for befunolol (at pH 7.4 and 37°C); 13.3 mM-1 s-1 for 5beta-Androstan-3beta,17beta-diol (at pH 7.4 and 37°C); 13.8 mM-1 s-1 for 5alpha-Androstan-3beta-ol-17-one (at pH 7.4 and 37°C); 14.3 mM-1 s-1 for 5alpha-androstan-3beta,17beta-diol (at pH 7.4 and 37°C); 14.3 mM-1 s-1 for 5alpha-pregnan-20alpha-ol-3-one (at pH 7.4 and 37°C); 14.7 mM-1 s-1 for Estrone 3-sulfate (at pH 7.4 and 37°C); 15 mM-1 s-1 for 7alpha-hydroxy-dehydroepiandrosterone (at pH 7.4 and 37°C); 15.1 mM-1 s-1 for estrone (at pH 7.4 and 37°C); 16 mM-1 s-1 for 5beta-androstan-3beta-ol-17-one (at pH 7.4 and 37°C); 18.3 mM-1 s-1 for dehydroepiandrosterone 3-sulfate (at pH 7.4 and 37°C); 20 mM-1 s-1 for 5alpha-Androstan-3alpha-ol-17-one (at pH 7.4 and 37°C); 21.7 mM-1 s-1 for 20alpha-hydroxyprogesterone (at pH 7.4 and 37°C); 25 mM-1 s-1 for 5beta-androstan-17beta-ol-3-one (at pH 7.4 and 37°C); 25 mM-1 s-1 for 5alpha-pregnan-3alpha-ol-20-one (at pH 7.4 and 37°C); 26.7 mM-1 s-1 for dehydroepiandrosterone (at pH 7.4 and 37°C); 26.7 mM-1 s-1 for 5beta-pregnan-20alpha-ol-3-one (at pH 7.4 and 37°C); 28.3 mM-1 s-1 for 5beta-pregnan-3,20-dione (at pH 7.4 and 37°C); 30 mM-1 s-1 for 5beta-Pregnan-3alpha-ol-20-one (at pH 7.4 and 37°C); 30 mM-1 s-1 for 5alpha-pregnan-3alpha,20alpha-diol (at pH 7.4 and 37°C); 31.7 mM-1 s-1 for 5-androstene-3beta,17beta-diol (at pH 7.4 and 37°C); 31.7 mM-1 s-1 for 4-pregnen-3alpha-ol-20-one (at pH 7.4 and 37°C); 35 mM-1 s-1 for Nonanal (at pH 7.4 and 37°C); 36.7 mM-1 s-1 for 5alpha-pregnan-3,20-dione (at pH 7.4 and 37°C); 36.7 mM-1 s-1 for 5beta-pregnan-3alpha,20alpha-diol (at pH 7.4 and 37°C); 40 mM-1 s-1 for 5beta-Androstan-3alpha-ol-17-one (at pH 7.4 and 37°C); 43.3 mM-1 s-1 for 4-androstene-3,17-dione (at pH 7.4 and 37°C); 45 mM-1 s-1 for progesterone (at pH 7.4 and 37°C); 63.3 mM-1 s-1 for 5alpha-androstan-3alpha,17beta-diol (at pH 7.4 and 37°C); 83.3 mM-1 s-1 for 6-tert-butyl-2,3-epoxy-5-cyclohexen-1,4-dione (at pH 7.4 and 37°C); 93.3 mM-1 s-1 for 4-Nitroacetophenone (at pH 7.4 and 37°C); 183.3 mM-1 s-1 for 5beta-Androstan-3alpha,17beta-diol (at pH 7.4 and 37°C); 183.3 mM-1 s-1 for 2-tert-butyl-1,4-benzoquinone (at pH 7.4 and 37°C); 233.3 mM-1 s-1 for isatin (at pH 7.4 and 37°C)
Source tissue: ovary
Cloning: expressed in Escherichia coli BL21(DE3) cells
Purification: Sepharose 6FF resin column chromatography
Names used: 20alpha-HSD; AKR1C5

Kwon, S.; Bang, W.; Jeong, J.; Cho, H.; Park, D.; Hwang, J.; Kim, T.; Ko, M.; Cho, I.; Joo, Y.; Jeong, M.; Kim, S.; Kim, C. Important role of the C-terminal region of pig aldo-keto reductase family 1 member C1 in the NADPH-dependent reduction of steroid hormones (2013), Indian J. Biochem. Biophys., 50, 237-241.
Organisms: Sus scrofa
Substrates and products: 5alpha-dihydrotestosterone + NADPH + H+ -> ? + NADP+
Variants: a deletion mutant lacking residues R320 to L337 shows higher conversion rates of steroid hormones than wild-type. Especially 5alpha-dihydrotestosterone is more readily reduced
Names used: AKR1C1; aldo-keto reductase family 1 member C1

Sudeshna, T.; Anand, K.; Medhamurthy, R. Analysis of 20alpha-hydroxysteroid dehydrogenase expression in the corpus luteum of the buffalo cow: effect of prostaglandin F2-alpha treatment on circulating 20alpha-hydroxyprogesterone levels (2013), Reprod. Biol. Endocrinol., 11, 111.
Organisms: Bos taurus
Substrates and products: progesterone + NADH + H+ -> 20alpha-hydroxyprogesterone + NAD+
Cofactors: NADH
Source tissue: corpus luteum
Names used: 20alpha-HSD

Rantala, M.H.; Mutikainen, M.; Schuler, G.; Katila, T.; Taponen, J. Endometrial expression of progesterone, estrogen, and oxytocin receptors and of 20alpha-hydroxysteroid dehydrogenase and cyclooxygenase II 2 and 5 days after ovulation in induced short and normal estrous cycles in dairy cows (2014), Theriogenology, 81, 1181-1188.
Organisms: Bos taurus
Expression: no difference in endometrial enzyme expression is detected between induced short and normal cycles in dairy cows treated with prostaglandin F2alpha and gonadotrophin-releasing hormone 24 h apart
Source tissue: uterine endometrium
Names used: 20alpha-HSD

Yoo, M.H.; Park, C.W.; Byambaragchaa, M.; Kang, M.H.; Min, K.S. Data on the localization of EGFP and 20alpha-hydroxysteroid dehydrogenase (20alpha-HSD) in the placenta and testes of transgenic mice (2018), Data Brief, 19, 632-637 .
Organisms: Mus musculus
Protein: Akr1c18 (Q8K023)
Expression: up-regulated (the protein is detected in the testes 1 week after birth and increases dramatically at 8 weeks)
Source tissue: luteal cell; placenta (the protein is strongly detected in the placenta on days 14, 16, and 18 of pregnancy); seminiferous tubule (the enzyme is specifically localized in the seminiferous tubule at 8 week); testis (immature testis)
Subunits: x * 37000, SDS-PAGE
Names used: 20alpha-HSD

Giatti, S.; Diviccaro, S.; Falvo, E.; Garcia-Segura, L.; Melcangi, R. Physiopathological role of the enzymatic complex 5alpha-reductase and 3alpha/beta-hydroxysteroid oxidoreductase in the generation of progesterone and testosterone neuroactive metabolites (2020), Front. Neuroendocrinol., 57, 100836 .
Organisms: Homo sapiens, Mus musculus, Rattus norvegicus
Protein: AKR1C1 (Q04828) (four human 3alpha-HSOR isozymes are described) [Homo sapiens]; Akr1c14 (Q91WT7) [Mus musculus]; only one isoform in rats [Rattus norvegicus]
Natural substrates and products: 5alpha-dihydroprogesterone + NADPH + H+ <=> 5alpha,20alpha-tetrahydroprogesterone + NADP+ [Rattus norvegicus, Homo sapiens, Mus musculus]; dihydrotestosterone + NADPH + H+ <=> 4-androsten-3alpha,17beta-diol + NADP+ (reaction of EC 1.1.1.357) [Rattus norvegicus, Homo sapiens, Mus musculus]
Cofactors: NADPH [Rattus norvegicus, Homo sapiens, Mus musculus]
Function: evolution (3alpha-HSOR is a member of the aldo-keto reductase superfamily) [Rattus norvegicus, Homo sapiens, Mus musculus]; malfunction (the expression of 5alpha-reductase (5alpha-R) and 3alpha-hydroxysteroid oxidoreductase (3alpha-HSOR) and the levels of progesterone and testosterone reduced metabolites show regional and sex differences in the nervous system and are affected by changing physiological conditions as well as by neurodegenerative and psychiatric disorders. A decrease in their nervous tissue levels may negatively impact the course and outcome of some pathological events. In other pathological conditions their increased levels may have a negative impact. Thus, the use of synthetic analogues of these steroids or 5alpha-R modulation have been proposed as therapeutic approaches for several nervous system pathologies. Changes in brain levels of PROG metabolites have been detected in Alzheimer's disease (AD) mouse models, such as the 3xTg-AD mouse) [Mus musculus]; malfunction (the expression of 5alpha-reductase (5alpha-R) and 3alpha-hydroxysteroid oxidoreductase (3alpha-HSOR) and the levels of progesterone and testosterone reduced metabolites show regional and sex differences in the nervous system and are affected by changing physiological conditions as well as by neurodegenerative and psychiatric disorders. A decrease in their nervous tissue levels may negatively impact the course and outcome of some pathological events. In other pathological conditions their increased levels may have a negative impact. Thus, the use of synthetic analogues of these steroids or 5alpha-R modulation have been proposed as therapeutic approaches for several nervous system pathologies. Low plasma testosterone levels are significantly associated with increased risk of Alzheimer's disease in elderly men, while higher free testosterone levels in women are associated with lower cerebral Abeta positivity) [Homo sapiens]; metabolism (the enzymatic complex 5alpha-reductase (5alpha-R) and 3alpha/3beta-hydroxysteroid oxidoreductase (HSOR) is expressed in the nervous system, where it transforms progesterone and testosterone into neuroactive metabolites. These metabolites regulate myelination, brain maturation, neurotransmission, reproductive behavior and the stress response. The expression of 5alpha-R and 3alpha-HSOR and the levels of progesterone and testosterone reduced metabolites show regional and sex differences in the nervous system and are affected by changing physiological conditions as well as by neurodegenerative and psychiatric disorders. Biosynthesis of progesterone and testosterone metabolites and their mechanism of action, overview) [Rattus norvegicus, Homo sapiens, Mus musculus]; physiological function (the enzymatic complex 5alpha-R and 3alpha-HSOR colocalizes in glutamatergic and GABAergic neurons of the cerebral cortex, hippocampus, amygdala and thalamus, suggesting that metabolites so formed are relevant for neurotransmitter synthesis and the modulation of their activity in these cells. The metabolites of progesterone and testosterone formed by the action of the enzymatic complex 5alpha-R and 3alpha- or 3beta-HSOR have a profound physiological impact in the nervous system, because they are also ligands for a variety of neuronal and glial receptors that are not directly modulated by progesterone and testosteron. The reduced metabolites of progesterone are also involved in mood regulation. Actions of progesterone and testosterone metabolites in physiological conditions, overview. The enzyme is involed in regulation of the levels of progesterone and testosterone reduced metabolites in the nervous system. Tetrahydroprogesterone (THP) treatment reduces seizures, prevents cell apoptosis in the spinal cord of STZ diabetic and protects against stroke, oxygen-glucose deprivation) [Rattus norvegicus]; physiological function (the enzymatic complex 5alpha-R and 3alpha-HSOR colocalizes in glutamatergic and GABAergic neurons of the cerebral cortex, hippocampus, amygdala and thalamus, suggesting that metabolites so formed are relevant for neurotransmitter synthesis and the modulation of their activity in these cells. The metabolites of progesterone and testosterone formed by the action of the enzymatic complex 5alpha-R and 3alpha- or 3beta-HSOR have a profound physiological impact in the nervous system, because they are also ligands for a variety of neuronal and glial receptors that are not directly modulated by progesterone and testosterone. The reduced metabolites of progesterone are also involved in mood regulation. Actions of progesterone and testosterone metabolites in physiological conditions, overview. The enzyme is involed in regulation of the levels of progesterone and testosterone reduced metabolites in the nervous system) [Mus musculus]
Function: physiological function (the enzymatic complex 5alpha-R and 3alpha-HSOR colocalizes in glutamatergic and GABAergic neurons of the cerebral cortex, hippocampus, amygdala and thalamus, suggesting that metabolites so formed are relevant for neurotransmitter synthesis and the modulation of their activity in these cells. The metabolites of progesterone and testosterone formed by the action of the enzymatic complex 5alpha-R and 3alpha- or 3beta-HSOR have a profound physiological impact in the nervous system, because they are also ligands for a variety of neuronal and glial receptors that are not directly modulated by progesterone and testosterone. The reduced metabolites of progesterone are also involved in mood regulation. Actions of progesterone and testosterone metabolites in physiological conditions, overview. The enzyme is involed in regulation of the levels of progesterone and testosterone reduced metabolites in the nervous system. Metabolite of dihydrotestosterone (DHT), 4-androsten-3alpha,17beta-diol, exerts europrotective effects in SH-SY5Y neuronal cells and in primary cortical neurons, inhibiting the phosphorylation of extracellular signal-regulated kinase induced by amyloid beta peptide 1-42. Interestingly, this effect is mediated by both GABA-A receptor-dependent and independent mechanisms) [Homo sapiens]
Localisation: cytosol [Rattus norvegicus, Homo sapiens, Mus musculus]
Source tissue: amygdala [Rattus norvegicus, Homo sapiens, Mus musculus]; astrocyte [Rattus norvegicus, Homo sapiens, Mus musculus]; brain [Rattus norvegicus, Homo sapiens]; brain (analysis of 3alpha-HSOR mRNA distribution in the mouse brain by in situ hybridization has shown that this enzyme is co-localized with 5alpha-R type 1 in neurons of the cerebral cortex, hippocampus, olfactory bulb, amygdala and thalamus. And 3alpha-HSOR immunoreactivity is largely distributed in both white and gray matters) [Mus musculus]; cerebral cortex [Rattus norvegicus, Homo sapiens, Mus musculus]; glial cell [Rattus norvegicus, Homo sapiens, Mus musculus]; hippocampus [Rattus norvegicus, Homo sapiens, Mus musculus]; in addition to neurons, 3alpha-HSOR activity appears to be highly localized in glial cells, such as type 1 astrocytes in culture and oligodendrocytes, although, 3alpa-HSOR activity has not been detected in myelin membranes of the CNS [Homo sapiens]; neuron [Rattus norvegicus, Homo sapiens, Mus musculus]; olfactory bulb [Rattus norvegicus, Mus musculus]; oligodendrocyte [Rattus norvegicus, Homo sapiens, Mus musculus]; spinal cord [Rattus norvegicus, Mus musculus]; thalamus [Rattus norvegicus, Homo sapiens, Mus musculus]
Names used: 3alpha-HSOR [Rattus norvegicus, Homo sapiens, Mus musculus]; 3alpha-hydroxysteroid oxidoreductase [Rattus norvegicus, Homo sapiens, Mus musculus]; AKR1C1 [Homo sapiens]; AKR1C14 [Mus musculus]; AKR1C9 [Rattus norvegicus]; cf. EC 1.1.1.50, see also EC 1.1.1.357 [Rattus norvegicus]; see also EC 1.1.1.357 [Homo sapiens, Mus musculus]

Doden, H.; Pollet, R.; Mythen, S.; Wawrzak, Z.; Devendran, S.; Cann, I.; Koropatkin, N.; Ridlon, J. Structural and biochemical characterization of 20-hydroxysteroid dehydrogenase from Bifidobacterium adolescentis strain L2-32 (2019), J. Biol. Chem., 294, 12040-12053 .
Organisms: Bifidobacterium adolescentis, Bifidobacterium adolescentis L2-32
Protein: desE (A7A7R9) [Bifidobacterium adolescentis, Bifidobacterium adolescentis L2-32]
Natural substrates and products: cortisol + NADH + H+ -> 20beta-hydroxycortisol + NAD+ [Bifidobacterium adolescentis, Bifidobacterium adolescentis L2-32]
Substrates and products: 11-deoxycortisol + NADH + H+ -> ? + NAD+ (i.e. 4-pregnen-17,21-diol-3,20-dione, 66.03% compared to the activity with cortisol) [Bifidobacterium adolescentis, Bifidobacterium adolescentis L2-32]; corticosterone + NADH + H+ -> ? + NAD+ (i.e. 4-pregnen-11beta,21-diol-3,20-dione, 33.32% compared to the activity with cortisol) [Bifidobacterium adolescentis, Bifidobacterium adolescentis L2-32]; cortisol + NADH + H+ -> 20beta-hydroxycortisol + NAD+ (no activity with NADPH) [Bifidobacterium adolescentis, Bifidobacterium adolescentis L2-32]; tetrahydrocortisol + NADH + H+ -> ? + NAD+ (i.e. 5beta-pregnan-3alpha,11beta,17,21-tetrol-20-one, 44.29% compared to the activity with cortisol) [Bifidobacterium adolescentis, Bifidobacterium adolescentis L2-32]
Cofactors: NADH (no activity with NADPH) [Bifidobacterium adolescentis]
KM: 0.02407 mM for cortisol (pH 5.0, temperature not specified in the publication) [Bifidobacterium adolescentis]
kcat: 11.1 s-1 for cortisol (pH 5.0, temperature not specified in the publication) [Bifidobacterium adolescentis]
kcat/KM: 461.1 mM-1 s-1 for cortisol (pH 5.0, temperature not specified in the publication) [Bifidobacterium adolescentis]
Function: physiological function (the enzyme regulates cortisol side-chain cleavage by reducing the C-20 carboxyl group on cortisol) [Bifidobacterium adolescentis]
Variants: important role of the 38-residue extended N-terminus in protein stability as deletion of the first 21 residues effectively abolishes enzyme activity with a 1.45 °C shift in Tm [Bifidobacterium adolescentis]; S181A (inactive mutant enzyme) [Bifidobacterium adolescentis]; S183A (the kcat/Km-value for cortisol is 56% compared to wild-type enzyme) [Bifidobacterium adolescentis]
Subunits: homotetramer (4 * 31700, SDS-PAGE) [Bifidobacterium adolescentis]
Molecular weight: 130500 Da (gel filtration) [Bifidobacterium adolescentis]
Temperature optimum: 5 °C (recombinant enzyme, reductive direction) [Bifidobacterium adolescentis]; 5.5 °C (recombinant enzyme, oxidative direction) [Bifidobacterium adolescentis]
Thermal stability: 56 °C (transition temperature. Important role of the 38-residue extended N-terminus in protein stability as deletion of the first 21 residues effectively abolishes enzyme activity with a 1.45 °C shift in Tm) [Bifidobacterium adolescentis]
Crystal structure: sitting drop method, crystallization of the ternary complex of NADH and cortisol bound to the inactive S181A mutant, the structure is determined at 2.2 A for the apoform and 2.0 A for the binary complex with NADH [Bifidobacterium adolescentis]
Cloning: overexpression in Escherichia coli BL21(DE3)RIPL [Bifidobacterium adolescentis]
Application: food industry (the enzyme can alter glucocorticoid metabolism in the gut and thereby serves as potential probiotics for the management of androgen-dependent diseases) [Bifidobacterium adolescentis]
Names used: 20beta-HSDH [Bifidobacterium adolescentis]; 20beta-hydroxysteroid dehydrogenase [Bifidobacterium adolescentis]